MNXR104883: Trimethylamine symport

Reaction: PMF [side 1] + trimethylamine [side 1] = PMF [side 2] + trimethylamine [side 2]
Mass and charge balanced. Transport between compartments.

The same reaction in each source database:
- BiGG TMAt2: H+ [cytosol] + Trimethylamine [cytosol] = H+ [extracellular] + Trimethylamine [extracellular]
- MetaCyc RXN-22518: H+ [outside] + trimethylamine [outside] => H+ [inside] + trimethylamine [inside]
- ModelSEED rxn10614 (Trimethylamine symport; TMAt2): H+ [outside] + (CH3)3N [outside] = H+ [inside] + (CH3)3N [inside]
- VMH TMAt2r: h [extracellular] + trimethylamine [extracellular] => h [cytosol] + trimethylamine [cytosol]
- VMH TMAt2rpp: h [periplasm] + trimethylamine [periplasm] => h [cytosol] + trimethylamine [cytosol]
